LRRC45 (leucine rich repeat containing 45)
Homo sapiens, PhosphoSitePlus regulatory sites

UniProt: Q96CN5

Modified sites with a known effect (1):
- S661 phosphorylation: VLAYVQAsPVRTLSP | function: molecular association, regulation; protein processing; intracellular localization | process: cell cycle regulation | protein binding: CEP250 (induced); CROCC (induced) | note: phosphorylation of LRRC45 affects the assembly of its filament structure, centrosome localization- leading to centrosome separation | PMID 24035387
